2-Deoxy-alpha-D-glucoside (cpd12348) in ModelSEED biochemistry

formula C6H11O5R, charge 0, mass 164.0; SMILES *O[C@@H]1C[C@@H](O)[C@H](O)[C@@H](CO)O1

Synonyms: 2-deoxy-alpha-D-arabino-hexosides; 2-deoxy-alpha-D-glucosides; a 2-deoxy-alpha-D-glucoside

KEGG C03573; MetaCyc A-2-DEOXY-D-GLUCOSIDE; ChEBI 37449

Consumed in:
- H2O + 2-Deoxy-alpha-D-glucoside <=> Alcohol + 2-Deoxy-D-glucose (rxn06184, EC 3.2.1.112)
- H2O + 2-Deoxy-alpha-D-glucoside <=> 2-Deoxy-D-glucose + Alcohols (rxn17385, EC 3.2.1.112)
- H2O + 2-Deoxy-alpha-D-glucoside <=> Alcohols + 2-deoxy-alpha-D-glucose (rxn46420, EC 3.2.1.112)